Mercuric Chloride
Carassius gibelio, Comparative Toxicogenomics Database, MeSH D008627

Mercuric Chloride results in increased expression of protein:
- CASP3 (PMID 19085830)
